Mechanism of plant regulation of light and cold response gene expression under cold stress
Unraveling the signaling pathways of plant cold stress: current insights and future directions. Chen Peng, et al. Front Plant Sci. 2025;16(NA). PMC12505672, F3

The mechanism of plant regulation of light and cold response gene expression under cold stress. Under cold stress, EBF1/2 ubiquitination degrades PIF3, reducing its inhibition of CBFs. When CBFs bind to PIF3, they can inhibit the co degradation pathway of PIF3 and phyB, thereby stabilizing the accumulation of phyB protein. Cold stable phyB further promotes the degradation of PIF1, PIF4, and PIF5, reducing the inhibition of CBF genes by PIFs. Meanwhile, phyB can inhibit the expression of COP1; The blue light receptor CRY2 phosphorylates COP1, effectively weakening the interaction between HY5 and COP1, thereby promoting the accumulation of HY5. HY5 responds to cold stress by directly binding to CBF promoters or by regulating the expression of COR genes through BBX7/8

Candidate Homo sapiens genes, from OCR of the figure and alias matching: CCR1, CRY2, EBF2, EBF1, COP1
